1-deoxy-D-xylulose 5-phosphate biosynthesis in Synechococcus sp. (strain WH7803)

Class: Metabolic intermediate biosynthesis

Sub-pathway: 1-deoxy-D-xylulose 5-phosphate from D-glyceraldehyde 3-phosphate and pyruvate
Step 1 of 1: 1-deoxy-D-xylulose-5-phosphate synthase, gene dxs (SynWH7803_1223), UniProt A5GL34, EC 2.2.1.7
  D-glyceraldehyde 3-phosphate + pyruvate + H(+) = 1-deoxy-D-xylulose 5-phosphate + CO2 [RHEA:12605]
  Cofactors: Mg(2+), thiamine diphosphate
  Function: Catalyzes the acyloin condensation reaction between C atoms 2 and 3 of pyruvate and glyceraldehyde 3-phosphate to yield 1-deoxy-D-xylulose-5-phosphate (DXP).
  Evidence for the pathway: by sequence model
